EC 2.4.1.371: polymannosyl GlcNAc-diphospho-ditrans,octacis-undecaprenol 2,3-alpha-mannosylpolymerase (BRENDA)
Reaction: 2 GDP-alpha-D-mannose + = 2 GDP +
Synonyms: WbdA
MetaCyc pathways: Escherichia coli serotype O:9a O antigen biosynthesis